8alpha-hydroxygermacra-1(10),4,11(13)-trien-12-oate + H(+) = 8-epi-inunolide + H2O
Rhea reaction RHEA:58036

Left side:
- 8alpha-hydroxygermacra-1(10),4,11(13)-trien-12-oate [8α-hydroxygermacra-1(10),4,11(13)-trien-12-oate]: CHEBI:142490; formula C15H21O3, charge -1; SMILES C=C(C(=O)[O-])[C@H]1C/C=C(\C)CC/C=C(\C)C[C@@H]1O
- H(+) [hydron]: CHEBI:15378; formula H, charge 1; SMILES [H+]
Right side:
- 8-epi-inunolide: CHEBI:142470; formula C15H20O2, charge 0; SMILES C=C1C(=O)O[C@H]2C/C(C)=C/CC/C(C)=C/C[C@H]12
- H2O [water]: CHEBI:15377; formula H2O, charge 0; SMILES O
Reaction SMILES (left to right): C=C(C(=O)[O-])[C@H]1C/C=C(\C)CC/C=C(\C)C[C@@H]1O.[H+]>>[H][C@]12C/C(C)=C/CC/C(C)=C/C[C@]1([H])C(=C)C(=O)O2.[H]O[H]
Status: approved, chemically balanced.
Cross-references: MetaCyc RXN-20050
Comment: This reaction can occur spontaneously. RHEA:58036 part of RHEA:57968

Literature: PMID:29086444
